superpathway of L-arginine and L-ornithine degradation

Organism: Escherichia coli K-12 MG1655
Source: EcoCyc 27.1

Identifier: ORNARGDEG-PWY
Pathway class: Arginine Degradation
Sub-pathways: superpathway of L-arginine, putrescine, and 4-aminobutanoate degradation; superpathway of ornithine degradation

Reaction steps:
[superpathway of ornithine degradation]
1. H+ + L-ornithine => CO2 + putrescine (EC 4.1.1.17; ORNDECARBOX-RXN)
   enzyme: ornithine decarboxylase, encoded by speC (b2965); cofactors: pyridoxal 5'-phosphate; activated by GTP, anti-antizyme; inhibited by antizyme (noncompetitive), ppGpp, L-threonine 3-O-phosphate (noncompetitive), monofluoromethylornithine, monofluoromethylputrescine, 3-phospho-L-serine (noncompetitive), spermidine (competitive), O-phospho-L-tyrosine (noncompetitive), putrescine (competitive); Km L-ornithine 5600 µM; evidence: experimental, PMID 368795, 15587
   enzyme: ornithine decarboxylase, encoded by speF (b0693); cofactors: pyridoxal 5'-phosphate; activated by GDP, pppGpp, GTP, ppGpp; inhibited by spermidine, putrescine; Km L-ornithine 3600 µM; evidence: experimental, PMID 240388, 1939141, 21957966, 15587. Note: The enzyme was purified from E. coli UW44 [PMID 240388, 15587].
[putrescine degradation I]
2. putrescine + 2-oxoglutarate <=> 4-aminobutanal + L-glutamate (EC 2.6.1.82; PUTTRANSAM-RXN)
   enzyme: putrescine aminotransferase, encoded by patA (b3073); cofactors: pyridoxal 5'-phosphate; Km putrescine 1430 µM, 2-oxoglutarate 19000 µM, putrescine 9200 µM; evidence: experimental, PMID 12617754, 3510672, 22636776, 30498244. Note: The enzyme was first characterized in E. coli B [PMID 14032656, 14058959, 14154456].  The enzyme was assayed in a coupled reaction with PatD [PMID 30498244].
3. 4-aminobutanal + NAD+ + H2O => 4-aminobutanoate + NADH + 2 H+ (EC 1.2.1.19; AMINOBUTDEHYDROG-RXN)
   enzyme: γ-aminobutyraldehyde dehydrogenase, encoded by patD (b1444); inhibited by NADH (competitive); Km 1-butanal 196 µM, NADP+ 484 µM, 1-butanal 500 µM, 1-pentanal 200 µM, benzaldehyde 100 µM, 1-pyrroline 18 µM, NAD+ 37 µM, 4-aminobutanal 41 µM, NAD+ 54 µM; kcat NADP+ 2.11667 /s, 1-butanal 0.3 /s, NAD+ 5.65 /s, 4-aminobutanal 7.7 /s; evidence: computational, experimental, PMID 12952533, 16023116, 3510672, 3897201, 3129020, 15381418. Note: Enzyme activity has been tested with a series of medium-chain aldehydes [PMID 15381418].
   enzyme: aminobutyraldehyde dehydrogenase, encoded by puuC (b1300); evidence: experimental, PMID 22636776
[superpathway of ornithine degradation]
4. 4-aminobutanal <=> 1-pyrroline + H2O (EC 2.6.1.82; RXN-6423; spontaneous)
   follows step 2
[putrescine degradation II]
5. putrescine + L-glutamate + ATP => H+ + γ-glutamyl-L-putrescine + ADP + phosphate (EC 6.3.1.11; RXN0-3901)
   enzyme: glutamate-putrescine ligase, encoded by puuA (b1297); cofactors: Mg2+; Km ATP 2350 µM, L-glutamate 2070 µM, putrescine 44600 µM; evidence: experimental, PMID 15590624, 18495664
6. γ-glutamyl-L-putrescine + H2O + oxygen => 4-(γ-glutamylamino)butanal + hydrogen peroxide + ammonium (EC 1.4.3; RXN0-3921)
   enzyme: γ-glutamylputrescine oxidase, encoded by puuB (b1301); evidence: experimental, PMID 15590624, 22636776
7. 4-(γ-glutamylamino)butanal + NAD(P)+ + H2O => 4-(γ-L-glutamylamino)butanoate + NAD(P)H + 2 H+ (EC 1.2.1.99; RXN0-3922)
   enzyme: γ-glutamyl-γ-aminobutyraldehyde dehydrogenase, encoded by puuC (b1300); evidence: experimental, PMID 15590624
8. 4-(γ-L-glutamylamino)butanoate + H2O => 4-aminobutanoate + L-glutamate (EC 3.5.1.94; RXN0-3942)
   enzyme: γ-glutamyl-γ-aminobutyrate hydrolase, encoded by puuD (b1298); Km 4-(γ-L-glutamylamino)butanoate 2930 µM; evidence: experimental, PMID 15590624
[L-arginine degradation III (arginine decarboxylase/agmatinase pathway)]
9. H+ + L-arginine => CO2 + agmatine (EC 4.1.1.19; ARGDECARBOX-RXN; location: periplasmic space (sensu Gram-negative Bacteria), cytosol)
   enzyme: arginine decarboxylase, degradative, encoded by adiA (b4117); cofactors: pyridoxal 5'-phosphate; inhibited by L-ornithine (competitive), spermidine (competitive), a ureido compound (competitive), L-lysine (competitive), a guanido compound (competitive); Km L-canavanine 1200 µM, L-arginine 650 µM; evidence: experimental, PMID 4870599. Note: In [PMID 4870599], the enzyme was purified from E. coli B.  2-norpyridoxal-P, omega-methylpyridoxal-P, and 6-methylpyridoxal-P can partially substitute for PLP [PMID 4870599].
   enzyme: arginine decarboxylase, encoded by speA (b2938); cofactors: pyridoxal 5'-phosphate, Mg2+; inhibited by 30S ribosomal subunit protein S20, 50S ribosomal subunit protein L34, α -allenylagmatine, α-monofluoromethylagmatine, α-monofluoromethylarginine, spermidine, α-difluoromethylarginine, putrescine (competitive), α -ethynylagmatine, (E)-α-monofluoromethyldehydroarginine; Km L-arginine 30 µM; evidence: experimental, PMID 4571773, 5330264, 8088419, 7539334, 19603287, 32155745. Note: The enzyme described in [PMID 4571773] was purified from an E. coli strain called UW 44. The enzyme described in [PMID 3297044] was purified from E. coli W.  Putrescine is a competitive inhibitor with respect to both Mg2+ and arginine [PMID 4571773].
10. H2O + agmatine => urea + putrescine (EC 3.5.3.11; AGMATIN-RXN)
   enzyme: agmatinase, encoded by speB (b2937); cofactors: Mn2+; inhibited by Co2+, guanidinium (competitive), Ni2+, L-ornithine (noncompetitive), EGTA, putrescine (competitive), L-arginine (competitive), EDTA; Km agmatine 250 µM, agmatine 1500 µM, agmatine 1100 µM, agmatine 1200 µM; kcat agmatine 131 /s, agmatine 120 /s, agmatine 140 /s; evidence: experimental, PMID 3081491, 5330264, 10329468, 10527864, 15369817, 32057730, 33946272. Note: A new continuous ITC assay for agmatinase activity was developed and yields comparable kinetic values to the colorimetric assay (reported below) [PMID 32057730].
[4-aminobutanoate degradation II]
11. 2-oxoglutarate + 4-aminobutanoate <=> L-glutamate + succinate semialdehyde (EC 2.6.1.19; GABATRANSAM-RXN)
   enzyme: 4-aminobutyrate transaminase, encoded by gabT (b2662); cofactors: pyridoxal 5'-phosphate; inhibited by N-ethylmaleimide, carboxymethoxylamine, hydroxylamine, Hg2+, 5,5'-dithio-bis-2-nitrobenzoate, gabaculine, phenylhydrazine; Km 4-aminobutanoate 197 µM, 4-aminobutanoate 5800 µM, 2-oxoglutarate 1070 µM; evidence: experimental, PMID 4552985, 374339, 2178550, 2178553, 2254272, 2188954, 15723541, 30498244. Note: The enzyme was assayed in a coupled reaction together with GabD [PMID 30498244].
   enzyme: 4-aminobutyrate aminotransferase, encoded by puuE (b1302); cofactors: pyridoxal 5'-phosphate; Km L-glutamate 18000 µM, 4-aminobutanoate 390 µM, N-acetyl-L-ornithine 11600 µM, succinate semialdehyde 57.7 µM, 4-aminobutanoate 1570 µM, 2-oxoglutarate 5100 µM; kcat succinate semialdehyde 8.56 /s, 4-aminobutanoate 39.5 /s; evidence: experimental, PMID 15590624, 20639325, 30498244. Note: The enzyme was assayed in a coupled reaction together with Sad [PMID 30498244].
12. succinate semialdehyde + NADP+ + H2O => succinate + NADPH + 2 H+ (EC 1.2.1.79; SUCCSEMIALDDEHYDROG-RXN)
   enzyme: succinate semialdehyde dehydrogenase (NADP+), encoded by gabD (b2661); inhibited by 3-methylbenzaldehyde (competitive); Km succinate semialdehyde 16.94 µM, succinate semialdehyde 7.8 µM, NADP+ 44.6 µM, NADP+ 550 µM, NADP+ 40.2 µM, succinate semialdehyde 10.1 µM; evidence: experimental, PMID 7004491, 374339, 7009588, 4552985, 18474219, 20174634, 20060383. Note: Specificity for NADP+ has been mentioned (data not shown) [PMID 2254272]. Later, it was shown that NAD+ can also act as a cosubstrate, albeit achieving 20-fold lower reaction rates than NADP+ [PMID 18474219]. The enzyme also oxidizes some long chain linear alkanals and aromatic aldehydes [PMID 18474219].
[4-aminobutanoate degradation I]
13. H2O + NAD+ + succinate semialdehyde => 2 H+ + NADH + succinate (EC 1.2.1.24; SUCCINATE-SEMIALDEHYDE-DEHYDROGENASE-RXN)
   enzyme: succinate semialdehyde dehydrogenase (NAD+), encoded by sad (b1525); Km succinate semialdehyde 46.8 µM, NAD+ 37.5 µM; evidence: computational, experimental, PMID 16507154, 17873044, 7009588, 7004491, 20639325, 30498244. Note: The enzyme was first purified from E. coli B [PMID 7011797].  Enzymatic activity is slightly higher with NAD than NADP [PMID 17873044].  The enzyme was assayed in a coupled reaction together with PuuE [PMID 30498244].
   enzyme: succinate-semialdehyde dehydrogenase (NAD+), encoded by puuC (b1300); evidence: experimental, PMID 22636776
   follows step 11

Genes (15): speC, speF, patA, patD, puuC, puuA, puuB, puuD, adiA, speA, speB, gabT, puuE, gabD, sad
